CzrA regulon
Clostridium perfringens ATCC 13124, RegPrecise 3

Biological process: Zinc resistance; Nickel resistance; Copper resistance; Cobalt resistance; Cadmium resistance
Effector: Zinc ion, (Zn2+); Silver ion, (Ag+); Nickel ion, (Ni2+); Copper ion, (Cu2+); Cobalt ion, (Co2+); Cadmium, ion (Cd2+)
Regulator family: ArsR
Regulator locus tag: CPF_2588
Regulog: CzrA - Clostridia-1
Regulator type: Transcription factor
Regulation mode: repressor
Size: 2 genes in 1 operons
Method: comparative genomics reconstruction; positions are relative to the first gene's start codon

Regulated operons:
- czrA-cadA. Site: CATATGAACAGATGCTCATATG at -49 (score 7.1). Genes: czrA (CPF_2588): Transcriptional repressor of multiple metal-sensing, ArsR family; cadA (CPF_2587): Cadmium-transporting ATPase (EC 3.6.3.3).
